Protein lipoylation via endogenous pathway in Vibrio parahaemolyticus serotype O3:K6 (strain RIMD 2210633)

Class: Protein modification

Sub-pathway: protein N(6)-(lipoyl)lysine from octanoyl-[acyl-carrier-protein]
Step 1 of 2: Octanoyltransferase, gene lipB (VP0717), UniProt Q87RR0, EC 2.3.1.181
  octanoyl-[ACP] + L-lysyl-[protein] = N(6)-octanoyl-L-lysyl-[protein] + holo-[ACP] + H(+) [RHEA:17665]
  Location: Cytoplasm
  Evidence for the pathway: by sequence model
Step 2 of 2: Lipoyl synthase, gene lipA (VP0716), UniProt Q87RR1, EC 2.8.1.8
  [[Fe-S] cluster scaffold protein carrying a second [4Fe-4S](2+) cluster] + N(6)-octanoyl-L-lysyl-[protein] + 2 oxidized [2Fe-2S]-[ferredoxin] + 2 S-adenosyl-L-methionine + 4 H(+) = [[Fe-S] cluster scaffold protein] + N(6)-[(R)-dihydrolipoyl]-L-lysyl-[protein] + 4 Fe(3+) + 2 hydrogen sulfide + 2 5'-deoxyadenosine + 2 L-methionine + 2 reduced [2Fe-2S]-[ferredoxin] [RHEA:16585]
  Cofactors: [4Fe-4S] cluster
  Location: Cytoplasm
  Function: Catalyzes the radical-mediated insertion of two sulfur atoms into the C-6 and C-8 positions of the octanoyl moiety bound to the lipoyl domains of lipoate-dependent enzymes, thereby converting the octanoylated domains into lipoylated derivatives.
  Evidence for the pathway: by sequence model
